TCB1, Tcb1p (Saccharomyces cerevisiae S288c)

Lipid-related gene in the LIPID MAPS Proteome Database (LMP007323). Gene ID 854253. UniProt Q12466.

Synonyms: -
Cofactor: Name=Ca(2+); Xref=ChEBI:CHEBI:29108; Evidence={ECO:0000250}; Note=Binds 3 Ca(2+) ions per subunit. The ions are bound to the C2 domains. {ECO:0000250};
Cofactor: Name=Ca(2+); Xref=ChEBI:CHEBI:29108; Evidence= ; Note=Binds 3 Ca(2+) ions per subunit. The ions are bound to the C2 domains. ;
Function: May play a role in membrane trafficking
Function: May play a role in membrane trafficking. {ECO:0000269 PubMed:15049706, ECO:0000269 PubMed:15141306}.
Similarity: Belongs to the tricalbin family
Similarity: Belongs to the tricalbin family. {ECO:0000305}.
Similarity: Contains 3 C2 domains. {ECO:0000255 PROSITE- ProRule:PRU00041}.
Subcellular Location: Cell membrane {ECO:0000269 PubMed:14562095}; Multi-pass membrane protein {ECO:0000269 PubMed:14562095}.
Subcellular Location: Cell membrane ; Multi-pass membrane protein .
Subunit: Interacts with TCB2 via its C-terminal domain
Subunit: Interacts with TCB2 via its C-terminal domain. {ECO:0000269 PubMed:15141306}.
GO function: calcium-dependent phospholipid binding (IEA); lipid binding (IDA); metal ion binding (IEA)
GO process: endoplasmic reticulum membrane organization (IGI); regulation of phosphatidylinositol dephosphorylation (IGI)
GO component: cortical endoplasmic reticulum (IDA); integral component of membrane (IEA); plasma membrane (IEA)
Domains: C2 domain; Tricalbin